Pathway figure: Proposed model of Amuc_1434* effects on LS174T cells
Paper: Akkermansia muciniphila Aspartic Protease Amuc_1434* Inhibits Human Colorectal Cancer LS174T Cell Viability via TRAIL-Mediated Apoptosis Pathway. Xin Meng, et al. Int J Mol Sci. 2020 May;21(9):3385. PMC7246985, Figure 6
Text mining of the figure suggests these Homo sapiens genes: BID, BAX, ENDOG

Caption: Proposed model of Amuc_1434* effects on LS174T cells. The black lines represent facilitation and the red lines represent inhibition.
